TRNA-queuosine biosynthesis in Streptococcus pneumoniae (strain 70585)

Class: tRNA modification

Member: Queuine tRNA-ribosyltransferase, gene tgt (SP70585_2146), UniProt C1CAA6, EC 2.4.2.29
  7-aminomethyl-7-carbaguanine + guanosine(34) in tRNA = 7-aminomethyl-7-carbaguanosine(34) in tRNA + guanine [RHEA:24104]
  Cofactors: Zn(2+)
  Function: Catalyzes the base-exchange of a guanine (G) residue with the queuine precursor 7-aminomethyl-7-deazaguanine (PreQ1) at position 34 (anticodon wobble position) in tRNAs with GU(N) anticodons (tRNA-Asp, -Asn, -His and -Tyr). Catalysis occurs through a double-displacement mechanism. The nucleophile active site attacks the C1' of nucleotide 34 to detach the guanine base from the RNA, forming a covalent enzyme-RNA intermediate. The proton acceptor active site deprotonates the incoming PreQ1, allowing a nucleophilic attack on the C1' of the ribose to form the product. After dissociation, two additional enzymatic reactions on the tRNA convert PreQ1 to queuine (Q), resulting in the hypermodified nucleoside queuosine (7-(((4,5-cis-dihydroxy-2-cyclopenten-1-yl)amino)methyl)-7-deazaguanosine).
  Evidence for the pathway: by sequence model
